molybdopterin adenylyltransferase
Rhea reaction RHEA:31331

Enzyme classification: EC 2.7.7.75, molybdopterin adenylyltransferase
Equation: molybdopterin + ATP + H(+) = adenylyl-molybdopterin + diphosphate
Left side:
- molybdopterin [molybdopterin(3−)]: CHEBI:58698; formula C10H11N5O6PS2, charge -3; SMILES Nc1nc2c(c(=O)[nH]1)N[C@H]1C(S)=C([S-])[C@@H](COP(=O)([O-])[O-])O[C@H]1N2
- ATP [ATP(4−)]: CHEBI:30616; formula C10H12N5O13P3, charge -4; SMILES Nc1ncnc2c1ncn2[C@@H]1O[C@H](COP(=O)([O-])OP(=O)([O-])OP(=O)([O-])[O-])[C@@H](O)[C@H]1O
- H(+) [hydron]: CHEBI:15378; formula H, charge 1; SMILES [H+]
Right side:
- adenylyl-molybdopterin [molybdopterin adenine dinucleotide(3−)]: CHEBI:62727; formula C20H23N10O12P2S2, charge -3; SMILES Nc1nc2c(c(=O)[nH]1)N[C@H]1C(S)=C([S-])[C@@H](COP(=O)([O-])OP(=O)([O-])OC[C@H]3O[C@@H](n4cnc5c(N)ncnc54)[C@H](O)[C@@H]3O)O[C@H]1N2
- diphosphate [diphosphate(3−)]: CHEBI:33019; formula HO7P2, charge -3; SMILES O=P([O-])([O-])OP(=O)([O-])O
Reaction SMILES (left to right): [H][C@@]12NC3=C(N=C(N)NC3=O)N[C@]1([H])O[C@H](COP(=O)([O-])[O-])C([S-])=C2S.NC1=NC=NC2=C1N=CN2[C@@H]1O[C@H](COP(=O)([O-])OP(=O)([O-])OP(=O)([O-])[O-])[C@@H](O)[C@H]1O.[H+]>>[H][C@@]12NC3=C(N=C(N)NC3=O)N[C@]1([H])O[C@H](COP(=O)([O-])OP(=O)([O-])OC[C@H]1O[C@@H](N3/C=N\C4=C3N=CN=C4N)[C@H](O)[C@@H]1O)C([S-])=C2S.O=P([O-])([O-])OP(=O)([O-])O
Status: approved, chemically balanced.
Gene Ontology function: GO:0061598 molybdopterin adenylyltransferase activity
Cross-references: EcoCyc RXN-8344; MetaCyc RXN-8344

Enzymes curated in Swiss-Prot (16 proteins, 16 organisms):
- Escherichia coli (strain K12): mog, Molybdopterin adenylyltransferase (P0AF03; experimental; PMID:15632135)
- Pyrococcus furiosus (strain ATCC 43587 / DSM 3638 / JCM 8422 / Vc1): moaB, Molybdopterin adenylyltransferase (Q8U3T3; experimental; PMID:18154309)
- Rattus norvegicus (Rat): Gphn, Gephyrin (Q03555; physiological direction left-to-right; experimental; PMID:23163752, PMID:9990024)
- Arabidopsis thaliana (Mouse-ear cress): CNX1, Molybdopterin biosynthesis protein CNX1 (Q39054)
- Dictyostelium discoideum (Social amoeba): gphn, Gephyrin (Q54KM0; physiological direction left-to-right; by similarity)
- Drosophila melanogaster (Fruit fly): cin, Molybdenum cofactor synthesis protein cinnamon (P39205)
- Escherichia coli O157:H7: mog, Molybdopterin adenylyltransferase (P0AF04)
- Gallus gallus (Chicken): GPHN, Gephyrin (Q9PW38; physiological direction left-to-right; by similarity)
- Haemophilus influenzae (strain ATCC 51907 / DSM 11121 / KW20 / Rd): mog, Molybdopterin adenylyltransferase (P44645)
- Helicobacter pylori (strain ATCC 700392 / 26695) (Campylobacter pylori): mog, Molybdopterin adenylyltransferase (P56421)
- Helicobacter pylori (strain J99 / ATCC 700824) (Campylobacter pylori J99): mog, Molybdopterin adenylyltransferase (Q9ZL45)
- Homo sapiens (Human): GPHN, Gephyrin (Q9NQX3; physiological direction left-to-right; curator inference; PMID:26613940)
- Methanocaldococcus jannaschii (strain ATCC 43067 / DSM 2661 / JAL-1 / JCM 10045 / NBRC 100440) (Methanococcus jannaschii): moaB, Probable molybdopterin adenylyltransferase (Q57631)
- Mus musculus (Mouse): Gphn, Gephyrin (Q8BUV3; physiological direction left-to-right; by similarity)
- Ogataea parapolymorpha (strain ATCC 26012 / BCRC 20466 / JCM 22074 / NRRL Y-7560 / DL-1) (Yeast) (Hansenula polymorpha): CNX3, Gephyrin (W1QDJ3; physiological direction left-to-right; by similarity)
- Shigella flexneri: mog, Molybdopterin adenylyltransferase (P0AF05)

Literature: PMID:15504727, PMID:15632135
